Organism: Streptococcus suis (strain 05ZYH33)

Sub-pathway: D-alanine from L-alanine
Step 1 of 1: Alanine racemase, gene alr (SSU05_1812), UniProt A4VXD9, EC 5.1.1.1
  L-alanine = D-alanine [RHEA:20249]
  Cofactors: pyridoxal 5'-phosphate
  Function: Catalyzes the interconversion of L-alanine and D-alanine. May also act on other amino acids.
  Evidence for the pathway: by sequence model

Pathway: D-alanine biosynthesis (amino-acid biosynthesis) in Streptococcus suis (strain 05ZYH33).
